# C1y-C2x:O2a-*:C1y+C2x-C1y+C2x; C1y-C2y:*-*:C1y+C2x+C5a-C1y+C2x+C5a
KEGG reaction class RC02475 (atom-type changes at the reaction centre, the different atoms and the matched atoms)

## Substrate-product pairs
(1R,6R)-6-Hydroxy-2-succinylcyclohexa-2,4-diene-1-carboxylate / 2-Succinyl-5-enolpyruvyl-6-hydroxy-3-cyclohexene-1-carboxylate

## Reactions
2-Succinyl-5-enolpyruvyl-6-hydroxy-3-cyclohexene-1-carboxylate <=> (1R,6R)-6-Hydroxy-2-succinylcyclohexa-2,4-diene-1-carboxylate + Pyruvate (R08166)

## Pathways
Ubiquinone and other terpenoid-quinone biosynthesis (rn00130)
Metabolic pathways (rn01100)
Biosynthesis of secondary metabolites (rn01110)
Biosynthesis of cofactors (rn01240)

## Orthologs
2-succinyl-6-hydroxy-2,4-cyclohexadiene-1-carboxylate synthase [EC:4.2.99.20] (K08680)
isochorismate synthase / 2-succinyl-5-enolpyruvyl-6-hydroxy-3-cyclohexene-1-carboxylate synthase / 2-succinyl-6-hydroxy-2,4-cyclohexadiene-1-carboxylate synthase / o-succinylbenzoate synthase [EC:5.4.4.2 2.2.1.9 4.2.99.20 4.2.1.113] (K14759)
